monomethyl succinate
Homo sapiens, Comparative Toxicogenomics Database, MeSH C041105

Interactions in context:
- monomethyl succinate inhibits the reaction [bis((2-oxindol-3-ylimino)-2-(2-aminoethyl)pyridine-N,N')copper(II) results in increased expression of TP53 protein] (PMID 21548882)
